# cg1324 regulon

Organism: Corynebacterium glutamicum ATCC 13032
Source: CoryneRegNet 7

Activated targets (5):
Operon starting at cg1345
  - narI (cg1341): experimental, PMID 20643656
  - narJ (cg1342): experimental, PMID 20643656
  - narG (cg1344): experimental, PMID 20643656
  - narH (cg1343): experimental, PMID 20643656
  - narK (cg1345): site atgttgatataagcacaa, experimental, PMID 20643656

Repressed targets (12):
- msrA (cg3236): site ttgttgatattgcaacga, predicted
- cg1322: site ttgttgacacatcatcaa, experimental, PMID 20643656
- cg1324: site ttgatgatgtgtcaacaa and taggtgatatgacaacac, experimental, PMID 20643656
- cg1426: site ttgttgacatatcatcta, experimental, PMID 20643656
- cg1848: site ttgttgacgcatccatta and ttggtgacatatcaacaa, experimental, PMID 20643656
- cg2329: site ttgttgatatatctacaa, experimental, PMID 20643656
Operon starting at cg3082
  - cg3084: site ttgttgatatgtcaacaa, experimental, PMID 20643656
  - cg3085: experimental, PMID 20643656
- cg1150: site ttgttgatacatcaactt, experimental, PMID 20643656
- cg1849: experimental, PMID 20643656
- cg1850: experimental, PMID 20643656
- sod (cg3237): site tcgttgcaatatcaacaa, predicted, PMID 20643656
